Relations of Homo sapiens MIR4251 in Comparative Toxicogenomics Database, through Pathway Commons

MIR4251 is affected by 4,4'-sulfonyldiphenol [PMID 31601247]; benzo[a]pyrene [PMID 30157460]; fulvestrant [PMID 31601247].